TWF2: innate immunity interactions
Curated in InnateDB. Organism: Homo sapiens.

- FOXJ1 interacts with TWF2 (physical association). two hybrid, PMID 21988832